POLR2I (Homo sapiens): relations recorded in Comparative Toxicogenomics Database
This database curates links between chemicals and genes. Its gene-to-gene pairs are inferred by rule, often only because both genes are linked to the same chemical, so the cited papers may not show a direct effect.

POLR2I has its expression controlled by INS [PMID 28628672]; NAT10 [PMID 35877022].
POLR2I is affected by 3-isobutyl-1-methyl-7H-xanthine [PMID 28628672]; Lactic Acid [PMID 30851411]; N(alpha)-methyl-L-tryptophan [PMID 31054353]; Resveratrol [PMID 23557933]; benzo[a]pyrene diol epoxide I [PMID 19150397]; bisphenol A [PMID 31601247]; bisphenol F [PMID 28628672]; cobalt dichloride [PMID 19376846]; copper(II) sulfate [PMID 19549813]; cyclosporin A [PMID 27989131]; dexamethasone [PMID 28628672]; doxorubicin [PMID 29803840]; indometacin [PMID 28628672]; ivermectin [PMID 32959892]; ochratoxin A [PMID 29098329]; pyrimidifen [PMID 33512557]; rotenone [PMID 28374803, 33512557]; valproic acid [PMID 27188386].